10,10-bis(4-pyridinylmethyl)-9(10H)-anthracenone
Mus musculus, Comparative Toxicogenomics Database, MeSH C112297

Interactions in context:
- 10,10-bis(4-pyridinylmethyl)-9(10H)-anthracenone inhibits the reaction [Valproic Acid inhibits the reaction [Kainic Acid results in increased expression of FOS protein]] (PMID 26348896)
- 10,10-bis(4-pyridinylmethyl)-9(10H)-anthracenone affects the reaction [[Potassium results in increased activity of KCNQ2 protein] which results in increased import of Thallium] (PMID 15634793)
